Valganciclovir
Homo sapiens, Comparative Toxicogenomics Database, MeSH D000077562

Interactions in context:
- BPHL protein results in increased hydrolysis of Valganciclovir (PMID 15832508)
- SLC15A1 protein results in increased transport of Valganciclovir (PMID 10824137)
- Valganciclovir inhibits the reaction [SLC15A1 protein results in increased transport of glycylsarcosine] (PMID 10824137)
